Sirohydrochlorin (cpd03426) in ModelSEED biochemistry

formula C42H38N4O16, charge -8, mass 854.0; SMILES C[C@@]1(CC(=O)[O-])c2cc3[nH]c(cc4nc(cc5[nH]c(cc(n2)[C@H]1CCC(=O)[O-])[C@@](C)(CC(=O)[O-])[C@@H]5CCC(=O)[O-])C(CC(=O)[O-])=C4CCC(=O)[O-])c(CCC(=O)[O-])c3CC(=O)[O-]; InChIKey KWIZRXMMFRBUML-AHGFGAHVSA-F

Synonyms: 3,3',3'',3'''-[(7S,8S,12S,13S)-3,8,13,17-tetrakis(carboxylatomethyl)-8,13-dimethyl-7,8,12,13-tetrahydroporphyrin-2,7,12,18-tetrayl]tetrapropanoate; Precorrin; sirohydrochlorin octaanion

KEGG C05778; MetaCyc SIROHYDROCHLORIN; ChEBI 58351; BiGG scl

Formed in:
- 2 H+ + Siroheme <=> Sirohydrochlorin + Fe+2 (rxn02056, EC 4.99.1.4)
- NAD + Precorrin 2 <=> NADH + 2 H+ + Sirohydrochlorin (rxn02774, EC 1.3.1.76)
- 2 S-Adenosyl-L-methionine + 2 H+ + Uroporphyrin III <=> 2 S-Adenosyl-homocysteine + Sirohydrochlorin (rxn02776, EC 2.1.1.107)
- 2 S-Adenosyl-L-methionine + UroporphyrinogenIII <=> 2 S-Adenosyl-homocysteine + 4 H+ + Sirohydrochlorin (rxn09557)
- S-Adenosyl-L-methionine + UroporphyrinogenIII <=> S-Adenosyl-homocysteine + Sirohydrochlorin (rxn13026)
- NADP + Precorrin 2 <=> NADPH + 2 H+ + Sirohydrochlorin (rxn13395)
- 2 H+ => Co2+ + Sirohydrochlorin (rxn41859, EC 4.99.1.3)
- 2 H+ + pyrrocorphinate <=> Ni2+ + Sirohydrochlorin (rxn44776, EC 4.99.1.11)
Consumed in:
- Co2+ + Sirohydrochlorin <=> 2 H+ + Cobalt-precorrin 2 (rxn04045, EC 4.99.1.3)
- NAD + 2 H+ + Sirohydrochlorin <=> NADH + Sirochlorin (rxn10006)
- Sirohydrochlorin + Iron(II) mycobactin T <=> 4 H+ + Siroheme + mycobactin T (rxn10789)
- Fe + Sirohydrochlorin <=> 2 H+ + Siroheme (rxn12221)
- H2O + ATP + L-Glutamine + Sirohydrochlorin <=> ADP + Phosphate + L-Glutamate + H+ + siroamide (rxn24695, EC 6.3.5.M1)